Reaction catalysed:
- (2E,6E)-farnesoate + S-adenosyl-L-methionine = methyl (2E,6E)-farnesoate + S-adenosyl-L-homocysteine
- juvenile hormone III carboxylate + S-adenosyl-L-methionine = juvenile hormone III + S-adenosyl-L-homocysteine
Rhea reactions: (2E,6E)-farnesoate + S-adenosyl-L-methionine = methyl (2E,6E)-farnesoate + S-adenosyl-L-homocysteine (RHEA:43700); juvenile hormone III carboxylate + S-adenosyl-L-methionine = juvenile hormone III + S-adenosyl-L-homocysteine (RHEA:43720)
Cofactors recorded on its proteins: Mg(2+) (1)
Pathways recorded on its proteins:
- Sesquiterpene biosynthesis (1)

Swiss-Prot proteins (3 in 3 organisms):
- Arabidopsis thaliana (Mouse-ear cress): FAMT (Q9FYC4)
- Bombyx mori (Silk moth): JHAMT (Q767F1)
- Drosophila melanogaster (Fruit fly): jhamt (Q9VJK8)

This is EC 2.1.1.325, juvenile hormone-III synthase.
Other names: farnesoic acid methyltransferase; juvenile hormone acid methyltransferase
Class: Transferases (EC 2.-.-.-) > Transferring one-carbon groups (EC 2.1.-.-) > Methyltransferases (EC 2.1.1.-)
Comments:
- The enzyme, found in insects, is involved in the synthesis of juvenile hormone III, a sesquiterpenoid that regulates several processes including embryonic development, metamorphosis, and reproduction, in many insect species.
